MNXR194343: reaction in the MetaNetX namespace

Reaction: decanoyl-[ACP] + AMP = holo-[ACP] + decanoyl-AMP
Not balanced or not checked.
Compounds:
- decanoyl-[ACP] (MNXM1091251; rheaG:9640)
- AMP (MNXM728294; chebi:456215), C10H12N5O7P, charge -2, SMILES NC1=NC=NC2=C1N=CN2[C@@H]1O[C@H](COP(=O)([O-])[O-])[C@@H](O)[C@H]1O
- holo-[ACP] (MNXM1091285; rheaG:9685)
- decanoyl-AMP (MNXM1119364; chebi:156261), C20H31N5O8P, charge -1, SMILES CCCCCCCCCC(=O)OP(=O)([O-])OC[C@H]1O[C@@H](N2C=NC3=C2N=CN=C3N)[C@H](O)[C@@H]1O

The same reaction in each source database:
- Rhea 65012: decanoyl-AMP + holo-[ACP] = decanoyl-[ACP] + AMP + H(+)
